N-acyl-aromatic-L-amino acid amidohydrolase
Rhea reaction RHEA:36855

Enzyme classification: EC 3.5.1.114, N-acyl-aromatic-L-amino acid amidohydrolase; EC 3.5.1.14, N-acyl-aliphatic-L-amino acid amidohydrolase
Equation: an N-acetyl-L-cysteine-S-conjugate + H2O = an S-substituted L-cysteine + acetate
Left side:
- an N-acetyl-L-cysteine-S-conjugate [S-substituted N-acetyl-L-cysteinate]: CHEBI:58718; formula C5H7NO3SR, charge -1; SMILES [1*]SC[C@H](NC(C)=O)C(=O)[O-]
- H2O [water]: CHEBI:15377; formula H2O, charge 0; SMILES O
Right side:
- an S-substituted L-cysteine [S-substituted L-cysteine zwitterion]: CHEBI:58717; formula C3H6NO2SR, charge 0; SMILES *SC[C@H]([NH3+])C(=O)[O-]
- acetate: CHEBI:30089; formula C2H3O2, charge -1; SMILES CC(=O)[O-]
Reaction SMILES (left to right): [1*]SC[C@H](NC(C)=O)C(=O)[O-].[H]O[H]>>*SC[C@H]([NH3+])C(=O)[O-].CC(=O)[O-]
Status: approved, chemically balanced.
Gene Ontology function: GO:0004046 aminoacylase activity
Cross-references: MetaCyc RXN-13684
Specific form of: an N-acyl-L-amino acid + H2O = an L-alpha-amino acid + a carboxylate (RHEA:15565)
General form of 1 reaction(s):
- N-acetyl-S-benzyl-L-cysteine + H2O = S-benzyl-L-cysteine + acetate (RHEA:86755)

Enzymes curated in Swiss-Prot (12 proteins, 10 organisms):
- Mus musculus (Mouse): Acy3, N-acyl-aromatic-L-amino acid amidohydrolase (carboxylate-forming) (Q91XE4; experimental; PMID:14656720, PMID:17012540, PMID:22819785)
- Danio rerio (Zebrafish) (Brachydanio rerio): acy3.1, N-acyl-aromatic-L-amino acid amidohydrolase (carboxylate-forming) A (Q6DHI0); acy3.2, N-acyl-aromatic-L-amino acid amidohydrolase (carboxylate-forming) B (Q6DHQ3)
- Dictyostelium discoideum (Social amoeba): acy1, Aminoacylase-1 (Q55DP8)
- Geobacillus stearothermophilus (Bacillus stearothermophilus): amaA, N-acyl-L-amino acid amidohydrolase (P37112)
- Homo sapiens (Human): ACY3, N-acyl-aromatic-L-amino acid amidohydrolase (carboxylate-forming) (Q96HD9; by similarity)
- Parageobacillus thermoglucosidasius (Geobacillus thermoglucosidasius): N-acyl-L-amino acid amidohydrolase (P37356)
- Rattus norvegicus (Rat): Acy3, N-acyl-aromatic-L-amino acid amidohydrolase (carboxylate-forming) (Q5M876; by similarity); Acy1b, Aminoacylase-1B (Q6PTT0)
- Rhodococcus erythropolis (Arthrobacter picolinophilus): aam, Acylamidase (K9NBS6)
- Xenopus laevis (African clawed frog): acy3, N-acyl-aromatic-L-amino acid amidohydrolase (carboxylate-forming) (A0JMS7)
- Xenopus tropicalis (Western clawed frog) (Silurana tropicalis): acy3, N-acyl-aromatic-L-amino acid amidohydrolase (carboxylate-forming) (Q5BJ91)

Literature: PMID:19362172, PMID:3355856, PMID:2318199, PMID:12933810, PMID:17012540, PMID:20921362, PMID:10727768, PMID:14656720, PMID:22819785, PMID:7662111
